Organism: Drosophila melanogaster

Receptors in cell-cell communication lists:
1. btl (Fibroblast growth factor receptor homolog 2): listed by FlyPhoneDB, FlyPhoneDB2; FGFR signaling pathway; high rank; annotation
2. htl (Fibroblast growth factor receptor homolog 1): listed by FlyPhoneDB, FlyPhoneDB2; FGFR signaling pathway; high rank; annotation
3. Eph: listed by FlyPhoneDB2; other; low rank; prediction
4. Nep1 (Neprilysin-1): listed by FlyPhoneDB2; other; moderate rank; prediction
5. Nep5: listed by FlyPhoneDB2; other; low rank; prediction
6. Sb (Serine proteinase stubble): listed by FlyPhoneDB2; other; low rank; prediction
7. Scgbeta: listed by FlyPhoneDB2; other; low rank; prediction
8. Toll-6 (Toll-like receptor 6): listed by FlyPhoneDB2; other; low rank; prediction
9. dlp: listed by FlyPhoneDB2; other; moderate rank; prediction
10. if (Integrin alpha-PS2): listed by FlyPhoneDB2; other; moderate rank; prediction
11. opm: listed by FlyPhoneDB2; other; low rank; prediction
12. stol: listed by FlyPhoneDB2; other; low rank; prediction
13. sws (Neuropathy target esterase sws): listed by FlyPhoneDB2; other; low rank; prediction

Ligand: bnl